UBTF: pathway-derived functional interactions
Reactome functional interaction network. Organism: Homo sapiens.

- UBTF is acted on by [activation, same complex, shared input] TTF1.
- UBTF is acted on by [activation] CBX3, CHD3, CHD4, EHMT2, ERCC6, HDAC1, HDAC2, MBD3, MTA1, MTA2, MTA3, RBBP4, RBBP7.
- UBTF is acted on by [catalysis] MAPK3.
- UBTF is acted on by [expression control] CTCF.
- UBTF is functionally linked, without direction, to [activation, inhibition] H3-3A, H3C1, H3C15, H4C1.
- UBTF is functionally linked, without direction, to [same complex, shared input] CAVIN1, CCNH, CDK7, ERCC2, ERCC3, GTF2H1, GTF2H2, GTF2H3, GTF2H4, GTF2H5, MNAT1, POLR1A, POLR1B, POLR1C, POLR1D, POLR1E, POLR1F, POLR1G, POLR1H, POLR2E, POLR2F, POLR2H, POLR2K, POLR2L, RRN3, TAF1A, TAF1B, TAF1C, TAF1D, TBP.
- UBTF is inhibited by (-) [inhibition] MBD2.